SynGO synapse annotation of Chrnd
GO-CAM causal activity model. Organism: Mus musculus.
Rationale: Fig.1 " Autoradiograph of a portion of an endplate labeled with 3H-alpha-bungarotoxin. Typically, the grains are distributed over the postjunctional folds" In muscle, alpha-bungarotoxin is a marker of the muscle type nAChR that consists of the α1β1εδ subunits in adult tissue and of the α1β1γδ subunits during fetal development (see attached review in the Additional literature section). 3H-alpha-bungarotoxin is regarded as a marker of all muscle type nAChR subunits. This paper studies adult mice and can be used to annotate all adult nAChR subunits.. Experimental description: "The Ultrastructural Localization and Quantitation of Cholinergic Receptors at the Mouse Motor Endplate "

Annotated activities:
1. activity of Chrnd [PMID 4781450]
   occurs in: postsynaptic specialization membrane (part of neuromuscular junction) [PMID 4781450]

Gene products: Chrnd